Methylthiouracil
Mus musculus, Comparative Toxicogenomics Database, MeSH D008779

Interactions in context:
- Methylthiouracil inhibits the reaction [lipopolysaccharide, Escherichia coli O111 B4 results in increased expression of PROCR protein modified form] (PMID 26298005)
- Methylthiouracil inhibits the reaction [lipopolysaccharide, Escherichia coli O111 B4 results in decreased secretion of TSHB protein] (PMID 26298005)

Effects on cell and tissue processes:
- Methylthiouracil inhibits the reaction [lipopolysaccharide, Escherichia coli O111 B4 results in increased positive regulation of cellular extravasation], in Peritoneal Cavity, Leukocytes (PMID 26298005)
- Methylthiouracil inhibits the reaction [lipopolysaccharide, Escherichia coli O111 B4 results in decreased positive regulation of thyroid hormone generation], in Plasma (PMID 26298005)
- Methylthiouracil inhibits the reaction [lipopolysaccharide, Escherichia coli O111 B4 results in increased positive regulation of vascular permeability], in Peritoneal Cavity (PMID 26298005)
